Citrate Cycle  TCA in Dehalococcoides
Subsystem of Islam2010_Dehalococcoides_Metabolism (BioModels MODEL1011080003), a genome-scale metabolic model of Dehalococcoides. It holds 9 reactions and 14 genes.

1. aconitase (ACONT), EC 4.2.1.3
   Citrate <=> Isocitrate  (cytosol)
   Genes: 93 and 94 and 218 and 219

2. isocitrate dehydrogenase NADP (ICDHy), EC 1.1.1.42
   Isocitrate + Nicotinamide adenine dinucleotide phosphate <=> 2 Oxoglutarate + CO2 + Nicotinamide adenine dinucleotide phosphate reduced  (cytosol)
   Genes: 95

3. 2 oxoglutarate synthase (OOR2r), EC 1.2.7.3
   2 Oxoglutarate + Coenzyme A + 2 ferredoxin oxidized 24Fe 4S <=> CO2 + 2 ferredoxin reduced 24Fe 4S + H + Succinyl CoA  (cytosol)
   Genes: 181 and 182 and 183 and 184

4. pyruvate synthase (POR2), EC 1.2.7.1
   Coenzyme A + 2 ferredoxin oxidized 24Fe 4S + Pyruvate <=> Acetyl CoA + CO2 + 2 ferredoxin reduced 24Fe 4S + H  (cytosol)
   Genes: 181 and 182 and 183 and 184

5. succinyl CoA synthetase ADP forming (SUCOAS), EC 6.2.1.5
   ATP + Coenzyme A + Succinate <=> ADP + Phosphate + Succinyl CoA  (cytosol)
   Genes: 419

6. succinate dehydrogenase menaquinone 7 (FRD5), EC 1.3.5.1
   Menaquinone 7 + Succinate <=> Fumarate + Menaquinol 7  (cytosol)
   Genes: 420

7. fumarase (FUM), EC 4.2.1.2
   Fumarate + H2O <=> L Malate  (cytosol)
   Genes: 98 and 97

8. malate dehydrogenase (MDH), EC 1.1.1.37
   L Malate + Nicotinamide adenine dinucleotide <=> H + Nicotinamide adenine dinucleotide reduced + Oxaloacetate  (cytosol)
   Genes: 96

9. 2 methylisocitrate hydratase (MICITH), EC 4.2.1.99
   cis 2 Methylaconitate + H2O => Methylisocitrate  (cytosol)
   Genes: 93 and 94 and 218 and 219

Genes: 93, 94, 218, 219, 420, 98, 97, 95, 96, 181, 182, 183, 184, 419